Tosyllysine Chloromethyl Ketone
Mus musculus, Comparative Toxicogenomics Database, MeSH D014107

Interactions in context:
- Tosyllysine Chloromethyl Ketone inhibits the reaction [IL2 protein results in increased expression of GZMA mRNA] (PMID 12700414)
- Tosyllysine Chloromethyl Ketone inhibits the reaction [IL2 protein results in increased expression of GZMB mRNA] (PMID 12700414)
- Tosyllysine Chloromethyl Ketone inhibits the reaction [IFNG protein results in increased abundance of Nitrites] (PMID 12845421)
- Tosyllysine Chloromethyl Ketone inhibits the reaction [IL2 protein results in increased expression of PRF1 mRNA] (PMID 12700414)
- Tosyllysine Chloromethyl Ketone inhibits the reaction [S100B protein results in increased expression of NOS2 mRNA] (PMID 16376947)
- Tosyllysine Chloromethyl Ketone inhibits the reaction [S100B protein results in increased expression of NOS2 protein] (PMID 16376947)
